Organism: Caenorhabditis elegans

Ligands in cell-cell communication lists:
1. daf-7 (Dauer larva development regulatory growth factor daf-7): listed by Armingol 2022; TGF-B signaling; secreted; GDF11 to TGF-B-R; literature supported
2. dbl-1 (Protein dbl-1): listed by Armingol 2022; TGF-B signaling; secreted; BMP to TGF-B-R; putative based on literature
3. tig-2: listed by Armingol 2022; TGF-B signaling; secreted; BMP to TGF-B-R; putative based on literature

Receptor: daf-1
Protein name: Cell surface receptor daf-1